pectin degradation locus of Bacteroides xylanisolvens (PUL0193)
============================================================

Experimentally studied polysaccharide utilization locus (dbCAN-PUL).
Substrate: pectin
Direction: degradation
Organism: Bacteroides xylanisolvens
Genome: FP929033.1, 4080557-4141706
Loci: BXY_32430-BXY_32730
Evidence: RNA-Seq, RT-PCR, qPCR
PMID: 26920945
CAZyme families: CE20|GH105,GH117|GH117,GH2,GH28,PL11
Paper: Unraveling the pectinolytic function of Bacteroides xylanisolvens using a RNA-seq approach and mutagenesis. 26920945, BMC Genomics. 2016 Feb 27;17:147. doi: 10.1186/s12864-016-2472-1.

BACKGROUND: Diet and particularly dietary fibres have an impact on the gut microbiome and play an important role in human health and disease. Pectin is a highly consumed dietary fibre found in fruits and vegetables and is also a widely used additive in the food industry. Yet there is no information on the effect of pectin on the human gut microbiome. Likewise, little is known on gut pectinolytic bacteria and their enzyme systems. This study was undertaken to investigate the mechanisms of pectin degradation by the prominent human gut symbiont Bacteroides xylanisolvens. RESULTS: Transcriptomic analyses of B. xylanisolvens XB1A grown on citrus and apple pectins at mid- and late-log phases highlighted six polysaccharide utilization loci (PUL) that were overexpressed on pectin relative to glucose. The PUL numbers used in this report are those given by Terrapon et al. (Bioinformatics 31(5):647-55, 2015) and found in the PUL database: http://www.cazy.org/PULDB/. Based on their CAZyme composition, we propose that PUL 49 and 50, the most overexpressed PULs on both pectins and at both growth phases, are involved in homogalacturonan (HG) and type I rhamnogalacturonan (RGI) degradation, respectively. PUL 13 and PUL 2 could be involved in the degradation of arabinose-containing side chains and of type II rhamnogalacturonan (RGII), respectively. Considering that HG is the most abundant moiety (>70%) within pectin, the importance of PUL 49 was further investigated by insertion mutagenesis into the susC-like gene. The insertion blocked transcription of the susC-like and the two downstream genes (susD-like/FnIII). The mutant showed strong growth reduction, thus confirming that PUL 49 plays a major role in pectin degradation. CONCLUSION: This study shows the existence of six PULs devoted to pectin degradation by B. xylanisolvens, one of them being particularly important in this function. Hence, this species deploys a very complex enzymatic machinery that probably reflects the structural complexity of pectin. Our findings also highlight the metabolic plasticity of B. xylanisolvens towards dietary fibres that contributes to its competitive fitness within the human gut ecosystem. Wider functional and ecological studies are needed to understand how dietary fibers and especially plant cell wall polysaccharides drive the composition and metabolism of the fibrolytic and non-fibrolytic community within the gut microbial ecosystem.

Genes in order:

BXY_32430, 1-2964 (-): CAZyme, GH2
BXY_32440, 2979-4844 (-): CAZyme, PL11
BXY_32450, 5101-6564 (+): CAZyme, GH28
BXY_32460, 6633-9803 (-): hypothetical protein
BXY_32470, 9769-10278 (-): hypothetical protein
BXY_32480, 10318-11394 (-): CAZyme, GH117 + GH117
BXY_32490, 12058-12837 (-): hypothetical protein
BXY_32500, 12962-17320 (-): transcription factor, HTH_AraC,DBD-SUPERFAMILY + 0035607
BXY_32510, 17683-20763 (+): transporter, TC 1.B.14.6.1
BXY_32520, 20814-22394 (+): transporter, TC 8.A.46.1.3
BXY_32530, 22433-25675 (+): hypothetical protein
BXY_32540, 25718-26710 (+): hypothetical protein
BXY_32550, 26732-28321 (+): hypothetical protein
BXY_32560, 28418-30241 (-): CAZyme, PL11
BXY_32570, 30649-31026 (+): Protein of unknown function (DUF1565).
BXY_32580, 31305-32615 (+): CAZyme, GH28
BXY_32590, 32918-35347 (+): CAZyme, CE20 + GH105
BXY_32600, 35417-36529 (+): hypothetical protein
BXY_32620, 37734-38396 (+): hypothetical protein
BXY_32630, 38574-40757 (+): Fasciclin domain.
BXY_32640, 40778-44029 (+): transporter, TC 1.B.14.6.1
BXY_32650, 44088-45581 (+): SusD family.
BXY_32660, 45599-47305 (+): Fasciclin domain.
BXY_32670, 47309-48979 (+): hypothetical protein
BXY_32680, 49001-52144 (+): transporter, TC 1.B.14.6.1
BXY_32690, 52144-53826 (+): hypothetical protein
BXY_32700, 53948-56059 (+): hypothetical protein
BXY_32710, 56076-59339 (+): hypothetical protein
BXY_32720, 59405-60784 (+): CAZyme, GH28
BXY_32730, 60815-61150 (+): hypothetical protein